Metformin
Chrysemys picta, Comparative Toxicogenomics Database, MeSH D008687

Interactions in context:
- Metformin binds to and results in decreased activity of ESR1 protein (PMID 33049310)
